SLY41 (SGD:S000005834)
GO-CAM causal activity model. Organism: Saccharomyces cerevisiae S288C.

Annotated activities:
- SLY41 acts in endoplasmic reticulum to Golgi vesicle-mediated transport [genetic interaction: PMID 1903839]
- SLY41 has no recorded molecular function [no data found: GO_REF:0000015]
Other statements:
- SLY41 (located in endoplasmic reticulum) [direct assay: PMID 23613772]